Quercetin 3,3'-bissulfate (cpd00849) in ModelSEED biochemistry

formula C15H8O13S2, charge -2, mass 460.0; SMILES O=c1c(OS(=O)(=O)O)c(-c2ccc([O-])c(OS(=O)(=O)O)c2)oc2cc([O-])cc([O-])c12; InChIKey CVENNDDRCHLONB-UHFFFAOYSA-K

Synonyms: 2-hydroxy-5-[5-hydroxy-7-oxido-4-oxo-3-(sulfonatooxy)-4H-chromen-2-yl]phenyl sulfate; quercetin 3,3'-bissulfate trianion; quercetin-3,3'-bissulfate; quercetin-3,3-bissulfate

KEGG C01155; MetaCyc QUERCETIN-33-BISSULFATE; ChEBI 58305

Consumed in:
- Adenosine 3-5-bisphosphate + Quercetin 3,3'-bissulfate => 3-phosphoadenylylsulfate + Quercetin 3-sulfate (rxn01907, EC 2.8.2.26)
- 3-phosphoadenylylsulfate + Quercetin 3,3'-bissulfate => Adenosine 3-5-bisphosphate + 2 H+ + Quercetin 3,3',7-trissulfate (rxn02354, EC 2.8.2.28)